MNXR203933: reaction in the MetaNetX namespace

Reaction: (R)-3-Hydroxydodecanoyl-[acyl-carrier protein] (MNXM1563587) = trans-Dodec-2-enoyl-[acyl-carrier protein] (MNXM1564105) + H2O (WATER)
Not balanced or not checked.
Compounds:
- (R)-3-Hydroxydodecanoyl-[acyl-carrier protein] (MNXM1563587; vmhM:3hddecACP), C23H43N2O9PS*, charge -1, SMILES [*]OP(=O)([O-])OCC(C)(C)C(O)C(=O)NCCC(=O)NCCSC(=O)CC(O)CCCCCCCCC
- trans-Dodec-2-enoyl-[acyl-carrier protein] (MNXM1564105; vmhM:tddec2eACP), C23H41N2O8PS*, charge -1, SMILES [*]OP(=O)([O-])OCC(C)(C)C(O)C(=O)NCCC(=O)NCCSC(=O)C=CCCCCCCCCC
- H2O (WATER; mnx:WATER), H2O, charge 0, SMILES [H]O[H]

The same reaction in each source database:
- VMH 3HAD120: (R)-3-Hydroxydodecanoyl-[acyl-carrier protein] => Water + trans-Dodec-2-enoyl-[acyl-carrier protein]
